Reaction: NADP+ + (2R)-3-Sulfolactate <-> H+ + NADPH + 3-Sulfopyruvate (SABIO-RK)
Pathways: Cysteine and methionine metabolism; Metabolic pathways; Methane metabolism; Microbial metabolism in diverse environments
KEGG Reaction: R07137